UDP-N-acetylglucosamine 6-dehydrogenase
Rhea reaction RHEA:13325

Enzyme classification: EC 1.1.1.136, UDP-N-acetylglucosamine 6-dehydrogenase
Equation: UDP-N-acetyl-alpha-D-glucosamine + 2 NAD(+) + H2O = UDP-2-acetamido-2-deoxy-alpha-D-glucuronate + 2 NADH + 3 H(+)
Left side:
- UDP-N-acetyl-alpha-D-glucosamine [UDP-N-acetyl-α-D-glucosamine(2−)]: CHEBI:57705; formula C17H25N3O17P2, charge -2; SMILES CC(=O)N[C@H]1[C@@H](OP(=O)([O-])OP(=O)([O-])OC[C@H]2O[C@@H](n3ccc(=O)[nH]c3=O)[C@H](O)[C@@H]2O)O[C@H](CO)[C@@H](O)[C@@H]1O
- H2O [water]: CHEBI:15377; formula H2O, charge 0; SMILES O
- 2 x NAD(+) [NAD(1−)]: CHEBI:57540; formula C21H26N7O14P2, charge -1; SMILES NC(=O)c1ccc[n+]([C@@H]2O[C@H](COP(=O)([O-])OP(=O)([O-])OC[C@H]3O[C@@H](n4cnc5c(N)ncnc54)[C@H](O)[C@@H]3O)[C@@H](O)[C@H]2O)c1
Right side:
- UDP-2-acetamido-2-deoxy-alpha-D-glucuronate [UDP-2-acetamido-2-deoxy-α-D-glucuronate(3−)]: CHEBI:65040; formula C17H22N3O18P2, charge -3; SMILES CC(=O)N[C@H]1[C@@H](OP(=O)([O-])OP(=O)([O-])OC[C@H]2O[C@@H](n3ccc(=O)[nH]c3=O)[C@H](O)[C@@H]2O)O[C@H](C(=O)[O-])[C@@H](O)[C@@H]1O
- 2 x NADH [NADH(2−)]: CHEBI:57945; formula C21H27N7O14P2, charge -2; SMILES NC(=O)C1=CN([C@@H]2O[C@H](COP(=O)([O-])OP(=O)([O-])OC[C@H]3O[C@@H](n4cnc5c(N)ncnc54)[C@H](O)[C@@H]3O)[C@@H](O)[C@H]2O)C=CC1
- 3 x H(+) [hydron]: CHEBI:15378; formula H, charge 1; SMILES [H+]
Reaction SMILES (left to right): CC(=O)N[C@H]1[C@@H](OP(=O)([O-])OP(=O)([O-])OC[C@H]2O[C@@H](N3C=CC(=O)NC3=O)[C@H](O)[C@@H]2O)O[C@H](CO)[C@@H](O)[C@@H]1O.NC(=O)C1=CC=C[N+]([C@@H]2O[C@H](COP(=O)([O-])OP(=O)([O-])OC[C@H]3O[C@@H](N4C=NC5=C4N=CN=C5N)[C@H](O)[C@@H]3O)[C@@H](O)[C@H]2O)=C1.NC(=O)C1=CC=C[N+]([C@@H]2O[C@H](COP(=O)([O-])OP(=O)([O-])OC[C@H]3O[C@@H](N4C=NC5=C4N=CN=C5N)[C@H](O)[C@@H]3O)[C@@H](O)[C@H]2O)=C1.[H]O[H]>>CC(=O)N[C@H]1[C@@H](OP(=O)([O-])OP(=O)([O-])OC[C@H]2O[C@@H](N3C=CC(=O)NC3=O)[C@H](O)[C@@H]2O)O[C@H](C(=O)[O-])[C@@H](O)[C@@H]1O.NC(=O)C1=CN([C@@H]2O[C@H](COP(=O)([O-])OP(=O)([O-])OC[C@H]3O[C@@H](N4C=NC5=C4N=CN=C5N)[C@H](O)[C@@H]3O)[C@@H](O)[C@H]2O)C=CC1.NC(=O)C1=CN([C@@H]2O[C@H](COP(=O)([O-])OP(=O)([O-])OC[C@H]3O[C@@H](N4C=NC5=C4N=CN=C5N)[C@H](O)[C@@H]3O)[C@@H](O)[C@H]2O)C=CC1.[H+].[H+].[H+]
Status: approved, chemically balanced.
Gene Ontology function: GO:0047004 UDP-N-acetylglucosamine 6-dehydrogenase activity
Cross-references: MetaCyc 1.1.1.136-RXN; KEGG R00421

Enzymes curated in Swiss-Prot (4 proteins, 4 organisms):
- Bacillus cytotoxicus (strain DSM 22905 / CIP 110041 / 391-98 / NVH 391-98): UGlcNAcDH, UDP-N-acetyl-D-glucosamine 6-dehydrogenase (A7GKX6; physiological direction left-to-right; experimental; PMID:20529859)
- Pseudomonas aeruginosa: wbpO, UDP-N-acetyl-D-glucosamine 6-dehydrogenase (Q9RHD7; physiological direction left-to-right; experimental; PMID:18065759)
- Pseudomonas aeruginosa (strain ATCC 15692 / DSM 22644 / CIP 104116 / JCM 14847 / LMG 12228 / 1C / PRS 101 / PAO1): wbpA, UDP-N-acetyl-D-glucosamine 6-dehydrogenase (G3XD94; experimental; PMID:15226302)
- Salmonella typhi: wcdA, UDP-N-acetyl-D-glucosamine 6-dehydrogenase (Q04972; physiological direction left-to-right; experimental; PMID:16800641)

Literature: PMID:15226302, PMID:16800641, PMID:4312076
